MNXR154558: O Acetylation of Alginate 2 units acetyl coa dependent

Reaction: Polymer 5 units of D mannuronate 2 units acetylated (MNXM1094040) [side 1] + 2 CoA (MNXM727276) [side 2] = Prealginate KT2440 beta 1 4 linked copolymers of beta D mannuronic acid 5 units (MNXM1094044) [side 1] + 2 acetyl-CoA (MNXM1104266) [side 2]
Not balanced or not checked. Transport between compartments.

The same reaction in each source database:
- BiGG ALGAC2 (O Acetylation of Alginate 2 units acetyl coa dependent): 2 Coenzyme A [cytosol] + Polymer  5 units  of D mannuronate  2 units acetylated [periplasm] = 2 Acetyl-CoA [cytosol] + Prealginate KT2440   beta 1 4  linked copolymers of  beta D mannuronic acid  5 units [periplasm]
